SHANK3: pathway-derived functional interactions
Reactome functional interaction network. Organism: Homo sapiens.

- SHANK3 acts on [activation] PIK3CA, PIK3R1.
- SHANK3 is functionally linked, without direction, to [same complex, shared input] ARTN, DBNL, DLG2, DLG3, DLG4, DLGAP1, DLGAP2, DLGAP3, DLGAP4, ELE1-RET, GDNF, GFRA1, GFRA2, GFRA3, GFRA4, GRB2, GRM1, GRM5, HOMER1, HOMER2, HOMER3, NLGN1, NLGN2, NLGN3, NLGN4X, NLGN4Y, NRTN, NRXN1, NRXN2, NRXN3, PSPN, RET, SHARPIN.